Relations of Homo sapiens SYT4 in PhosphoSitePlus, through Pathway Commons

SYT4 has its phosphorylation controlled by MAPK8 [PMID 18046461].